alkylmercury lyase (EC 4.99.1.2): catalytic mechanism

Mercury is a highly toxic metal. Toxicity can result from three different mercurial forms: elemental, inorganic ion and organomercurial compounds. The ability of bacteria to detoxify mercurial compounds by reduction and volatilisation is conferred by the Mer genes. Organomercurial lyase (MerB), also known as alkylmercury lyase, mediates the first of the two steps in the microbial detoxification of organomercurial salts (the other catalysed by mercuric reductase). It catalyses the protonolysis of the carbon-mercury bond in a wide range of organomercurial salts (primary, secondary, tertiary, alkyl, vinyl, allyl and aryl) to Hg(II) and the respective organic compound [PMID: 10548738]. Hg(II) is subsequently detoxified by mercuric reductase MerA.
Reference protein: Alkylmercury lyase, merB (P77072) of Escherichia coli
Reaction: primary alkymercury(1+) (CHEBI:83725) + hydron (CHEBI:15378) => alkane (CHEBI:18310) + mercury(2+) (CHEBI:16793)

Catalytic residues:
- Cys96 (Cys96 in PDB 1s6l chain A, CATH 2.40.10.260): activator, covalently attached, hydrogen bond donor, nucleophile, proton donor
- Asp99 (Asp99 in PDB 1s6l chain A, CATH 2.40.10.260): activator, hydrogen bond acceptor, hydrogen bond donor, increase nucleophilicity, promote heterolysis, proton acceptor, proton donor
- Cys159 (Cys159 in PDB 1s6l chain A, CATH 2.40.10.260): activator, covalently attached, nucleophile, proton donor

Mechanism proposal 1 (rating 2 of 3): Asp99 activates the first cysteine nucleophile (Cys96). Almost immediately after Cys96 attacks the organomercury compound, coordination of Cys159 occurs with concomitant deprotonation of the attacking thiol by Asp99. The polarised carbon-mercury bond is cleaved and then protonated by the close proximity Asp99, generating an alkane.
Step 1. Asp99 acts as a general base towards Cys96, activating the thiol for nucleophilic attack at the mercury centre of the organomercury substrate. The increases the coordination number around the metal, has been corroborated by spectroscopic studies [PMID:15222746, PMID:19004822].
Step 2. Almost immediately after Cys96 attacks the organomercury compound, coordination to the metal coordinated thiol group by Cys159 occurs with concomitant deprotonation of the attacking thiol by Asp99.
Step 3. The polarised carbon-mercury bond is cleaved and then protonated by the close proximity Asp99, generating an alkane. The close proximity Asp99 is thought to polarise the C-Hg bond, enhancing its ionic character. Asp99 then acts as the proton donor to a highly anionic character carbon [PMID:19004822]. The mercury remains coordinated by the two cystiene residues, ready to be relayed to MerA to be reduced to the metallic form.
Chemical components: bimolecular nucleophilic addition, enzyme-substrate complex formation, overall product formed, enzyme-substrate complex cleavage, coordination, decoordination from a metal ion, native state of enzyme is not regenerated, bond polarisation, coordination to a metal ion, overall reactant used, intermediate formation, proton transfer, intramolecular elimination
References: NMR Structural Studies Reveal a Novel Protein Fold for MerB, the Organomercurial Lyase Involved in the Bacterial Mercury Resistance System†,‡ (PMID:15222745); A Stable Mercury-Containing Complex of the Organomercurial Lyase MerB: Catalysis, Product Release, and Direct Transfer to MerA† (PMID:15222746); Crystal Structures of the Organomercurial Lyase MerB in Its Free and Mercury-bound Forms: INSIGHTS INTO THE MECHANISM OF METHYLMERCURY DEGRADATION (PMID:19004822); Structural and Biochemical Characterization of Organotin and Organolead Compounds Binding to the Organomercurial Lyase MerB Provide New Insights into Its Mechanism of Carbon-Metal Bond Cleavage. (PMID:27989130); Mechanism of Hg-C protonolysis in the organomercurial lyase MerB. (PMID:19719173)

Mechanism proposal 2 (rating 2 of 3): This alternative mechanism differs from the other proposal in that the departing alkane is protonated by Cys159 on its attack of the Hg, rather than by Asp99.
Step 1. Asp99 acts as a general base towards Cys96, activating the thiol for nucleophilic attack at the mercury centre of the organomercury substrate. The increases the coordination number around the metal, has been corroborated by spectroscopic studies [PMID:15222746, PMID:19004822].
Step 2. Cys159 attacks Hg, this leads to the alkane dissociating from Hg with the concomitant deprotonation of the attacking thiol by the departing alkane.
Chemical components: bimolecular nucleophilic addition, enzyme-substrate complex formation, overall product formed, bimolecular nucleophilic substitution, native state of enzyme is not regenerated, decoordination from a metal ion, bond polarisation, coordination to a metal ion, overall reactant used, intermediate formation, proton transfer
